Drug group: Aminobenzoic acid
KEGG drug group DG00379

[Class]
* Neuropsychiatric agent
* DG02030  Anesthetics
* DG01675  Local anesthetic
* DG01674  Esterified local anesthetic

[Members]
* D02456  Aminobenzoic acid (USP)
* D00552  Benzocaine (USP/INN); Ethyl aminobenzoate (JP18)  <JP>
* D02906  Aminobenzoate potassium (USP)
* D02907  Aminobenzoate sodium (USP)

[Comment]
* ATC code: D02BA01
